SHLD1 (Homo sapiens): relations recorded in Comparative Toxicogenomics Database
This database curates links between chemicals and genes. Its gene-to-gene pairs are inferred by rule, often only because both genes are linked to the same chemical, so the cited papers may not show a direct effect.

SHLD1 has its expression controlled by NOG [PMID 27188386].
SHLD1 is affected by 17beta-estradiol [PMID 31614463]; O-methyleugenol [PMID 32234424]; benzo[a]pyrene [PMID 20064835, 27901495, 32234424]; cadmium atom [PMID 35301059]; caffeine [PMID 35688186]; calcitriol [PMID 16002434]; dicrotophos [PMID 28302478]; dorsomorphin [PMID 27188386]; hydrogen peroxide [PMID 18951874]; methyl methanesulfonate [PMID 23649840]; methylmercury chloride [PMID 28001369]; silicon dioxide [PMID 25895662]; sunitinib [PMID 31533062]; temozolomide [PMID 31758290]; valproic acid [PMID 23179753, 25979313, 26272509, 27188386, 28001369].